Effect of variable blood glucose levels on cellular apoptosis, nitric oxide (NO) production and the prostacyclin pathway in endothelial cells
The Impact of Glycaemic Variability on Vascular Dysfunction in Diabetes. Laura J. Offler, et al. Biomolecules. 2025 Nov;15(11). PMC12650407, F2

Potential effect of variable blood glucose levels on cellular apoptosis, nitric oxide (NO) production and the prostacyclin pathway in endothelial cells. Glucose entering the cell has the potential to affect several pathways. Excess methylglyoxal (MG) produced as a side product of glycolysis can increase reactive oxygen species (ROS) levels, leading to apoptosis. Uridine diphosphate N-acetylglucoasmine (UDP-GlcNAc), synthesised as part of the hexosamine pathway, is a substrate of O-GlcNAc transferase (OGT) that catalyses the transfer of O-linked b-N-acetylglucosamine (O-GlcNAc) to Ser and/or Thr residues on target proteins. A key O-GlcNAcylation target is endothelial NO synthase (eNOS), causing eNOS uncoupling and loss of tetrahydrobiopterin (BH4), which reduces NO production. O-GlcNAc can be removed from eNOS by the enzyme O-GlcNAcase (OGA). Arachidonic acid, released from cell membrane phospholipids by phospholipase A2 (PLA2), is converted to prostaglandin H2 (PGH2) by cyclooxygenases 1 and 2 (COX-1 and 2). PGH2 is further converted to thromboxane A2, which stimulates platelet activation, by thromboxane synthase (TXS) and prostaglandin I2 (PGI2), which inhibits platelet activation and triggers smooth muscle cell (SMC) relaxation by prostaglandin synthase (PGIS) [65]

Automatic matches of the figure's words to Homo sapiens gene names (unchecked): MT-CO1, OGT, OGA
